Gata2: innate immunity interactions
Curated in InnateDB. Organism: Mus musculus.

Cpa3 interacts with Gata2 (physical association; Cpa3 dna). unspecified method, PMID 1744088; chromatin immunoprecipitation assay, stem cell, embryonic stem cell line, PMID 20065294
Gata2 interacts with Erg (physical association; Gata2 dna, Erg dna). chromatin immunoprecipitation assay, bone marrow, PMID 21186366
Gata2 interacts with Ldb1 (transcriptional regulation; Gata2 dna). chromatin immunoprecipitation assay, bone marrow, PMID 21186366
Gata2 interacts with Lmo2 (physical association; Gata2 dna, Lmo2 dna). chromatin immunoprecipitation assay, bone marrow, PMID 21186366
Gata2 interacts with Lyl1 (physical association; Gata2 dna, Lyl1 dna). chromatin immunoprecipitation assay, bone marrow, PMID 21186366
Gata2 interacts with Mad1l1 (physical association; Gata2 dna, Mad1l1 dna). chromatin immunoprecipitation assay, bone marrow, PMID 21186366
Gata2 interacts with Pbx1 (physical association; Gata2 dna, Pbx1 dna). chromatin immunoprecipitation assay, bone marrow, PMID 21186366
Gata2 interacts with Runx1 (physical association; Gata2 dna, Runx1 dna). chromatin immunoprecipitation assay, bone marrow, PMID 21186366
Gata2 interacts with Sfpi1 (physical association; Gata2 dna, Sfpi1 dna). chromatin immunoprecipitation assay, bone marrow, PMID 21186366
Gata2 interacts with Stat3 (physical association; Gata2 dna). chromatin immunoprecipitation assay, bone marrow, PMID 21186366
Gata2 interacts with Stat5a (physical association; Gata2 dna). chromatin immunoprecipitation assay, bone marrow, PMID 21186366
Gata2 interacts with Tal1 (physical association; Gata2 dna). chromatin immunoprecipitation assay, bone marrow, PMID 21186366; chromatin immunoprecipitation assay, hematopoietic progenitor cell, hematopoietic cell line, PMID 19346495; chromatin immunoprecipitation assay, lymphocyte, bone marrow cell line, PMID 21474105
Gata2 interacts with Tal1 (physical association; Tal1 dna, Gata2 dna). chromatin immunoprecipitation assay, bone marrow, PMID 21186366; chromatin immunoprecipitation assay, hematopoietic progenitor cell, hematopoietic cell line, PMID 19346495; chromatin immunoprecipitation assay, lymphocyte, bone marrow cell line, PMID 21474105
Gata2 interacts with Tcf3 (physical association; Gata2 dna, Tcf3 dna). chromatin immunoprecipitation assay, bone marrow, PMID 21186366
Gata2 interacts with Trim33 (physical association; Gata2 dna). chromatin immunoprecipitation assay, lymphocyte, bone marrow cell line, PMID 21474105
Gata2 physically associates with Gata2 (physical association; Gata2 dna, Gata2 dna). chromatin immunoprecipitation assay, bone marrow, PMID 21186366
Meis1 interacts with Gata2 (physical association; Gata2 dna, Meis1 dna). chromatin immunoprecipitation assay, bone marrow, PMID 21186366
Mll1 interacts with Gata2 (physical association; Gata2 dna, Mll1 dna). chromatin immunoprecipitation assay, bone marrow, PMID 21186366
Ms4a2 interacts with Gata2 (physical association; Ms4a2 dna). chromatin immunoprecipitation assay, stem cell, embryonic stem cell line, PMID 20065294
Myb interacts with Gata2 (physical association; Gata2 dna, Myb dna). chromatin immunoprecipitation assay, bone marrow, PMID 21186366